SCF E3 ubiquitin ligase complex, FBXO10 variant
Organism: Homo sapiens
Complex Portal accession: CPX-7923
Also called: SCF-FBXO10 complex; CRL1-FBXO10 complex; SCF-FBX10 complex
Assembly: Heterotetramer

E3 ubiquitin ligase which catalyzes the transfer of ubiquitin from an E2 enzyme to a substrate bound to a substrate receptor by promoting the formation of an isopeptide bond between the Ub carboxy-terminus and specific lysine side chains on the substrate. SCF-FBXO10 target proteins include the receptor for advanced glycation end products, AGER (Q15109), a cell surface pattern recognition receptor that senses endogenous stress signals and plays a role in inflammation. Also targets the long-chain fatty-acid-CoA ligase ACSL4 (O60488), a key enzyme in arachidonic acid biosynthesis which has been shown to contribute to ferroptosis, a type of programmed cell death dependent on iron and characterized by the accumulation of lipid peroxides.

Properties: The cullin protein (CUL1) acts as an assembly factor that provides a scaffold for assembly of a RING box-domain protein (RBX1), the adaptor protein (SKP1) and a substrate receptor. CUL1 consists of an N-terminal helical region that adopts a long stalk-like structure and binds the SKP1-F box protein, and a C-terminal globular domain that binds RBX1. CUL1 binds the SKP1-F box protein complex through the N-terminal portion of its first cullin repeat interacting with both SKP1 and the F-box motif

Gene Ontology: SCF ubiquitin ligase complex (GO:0019005); SCF-dependent proteasomal ubiquitin-dependent protein catabolic process (GO:0031146); ubiquitin binding (GO:0043130); ubiquitin protein ligase activity (GO:0061630)

Components:
RBX1 (E3 ubiquitin-protein ligase RBX1, UniProt P62877), 1 copy
SKP1 (S-phase kinase-associated protein 1, UniProt P63208), 1 copy
CUL1 (Cullin-1, UniProt Q13616), 1 copy
FBXO10 (F-box only protein 10, UniProt Q9UK96), 1 copy

EC: 2.3.2.32
PDB structures: 1LDJ
Evidence: biological system reconstruction evidence based on inference from background scientific knowledge used in manual assertion (ECO:0005547)
References: PMID 34244497, PMID 34445249, PMID 28515150, PMID 15520277